hexanoic acid
Rattus norvegicus, Comparative Toxicogenomics Database, MeSH C037652

Effects on cell and tissue processes:
- [Cisplatin affects fatty acid metabolic process] which results in decreased abundance of hexanoic acid, in Serum (PMID 39182635)
- [Cisplatin affects regulation of metabolic process] which results in decreased abundance of hexanoic acid analog, in Kidney (PMID 31926187)
- [Cisplatin affects regulation of metabolic process] which results in increased abundance of hexanoic acid analog, in Urine (PMID 31926187)
